TRBV6-5
Organism: Homo sapiens
Identifier: A0A0K0K1A5
Protein name: T cell receptor beta variable 6-5

Regulation collected from pathway and interaction resources:
1. AR (Androgen receptor) regulates transcription of TRBV6-5 [HTRIdb; PMID 20610535]

Intercellular roles and location: plasma membrane, receptor